NRXN1 (neurexin 1)
Signalling relations curated in SPIKE. Organism: Homo sapiens.

Interacts with: MYO16 (Y2H) [PMID 12421765]; MACF1 (Y2H) [PMID 17145710]; SIPA1L1 (Y2H) [PMID 12421765, 17145710]; PDZD2 (Y2H) [PMID 12421765, 17145710]